MNXR182369: trans-abscisic alcohol monooxygenase

Reaction: NADH + 2-trans-(+)-abscisate + H2O = O2 + trans-abscisic alcohol + NAD(+)
Not balanced or not checked.
EC numbers: 1.14.13.-

The same reaction in each source database:
- ModelSEED rxn37460 (trans-abscisic alcohol monooxygenase; RXN4FS-23.c.metaexp.NAD_NADH): NAD + O2 + trans-ABA alcohol = H2O + NADH + 2-trans-ABA
